TAOK3: pathway-derived functional interactions
Reactome functional interaction network. Organism: Homo sapiens.

TAOK3 acts on [activation] MAP2K3, MAP2K6.
TAOK3 is acted on by [activation] ATM.